MNXR163432: reaction in the MetaNetX namespace

Reaction: 1-Phosphatidyl-1D-myo-inositol 4-phosphate + H(+) + H2O = 1-Phosphatidyl-D-myo-inositol + phosphate
Mass and charge balanced.
Compounds:
- 1-Phosphatidyl-1D-myo-inositol 4-phosphate (MNXM1105932; keggC:C01277), C11H15O16P2*2, charge -3, SMILES [*]C(=O)OC[C@H](COP(=O)([O-])O[C@H]1[C@H](O)[C@@H](O)[C@H](OP(=O)([O-])[O-])[C@@H](O)[C@H]1O)OC([*])=O
- H(+) (MNXM1; mnx:PROTON), H, charge 1, SMILES [H+]
- H2O (WATER; mnx:WATER), H2O, charge 0, SMILES [H]O[H]
- 1-Phosphatidyl-D-myo-inositol (MNXM730330; keggC:C01194), C11H17O13P*2, charge 0, SMILES [*]C(=O)OCC(COP(=O)(O)O[C@@H]1[C@H](O)[C@H](O)[C@@H](O)[C@H](O)[C@H]1O)OC([*])=O
- phosphate (MNXM9; chebi:43474), HO4P, charge -2, SMILES [H]OP(=O)([O-])[O-]
EC numbers: 3.1.3.-

The same reaction in each source database:
- KEGG R11680: 1-Phosphatidyl-1D-myo-inositol 4-phosphate + H2O <=> 1-Phosphatidyl-D-myo-inositol + Orthophosphate
